SEED subsystem: Proteasome archaeal

(by AO) This SS captures a prokaryotic version of self-compartmentalized proteasome, both archaeal core:
1. alpha-a Proteasome subunit alpha (EC 3.4.25.1), archaeal
2. beta-a Proteasome subunit beta (EC 3.4.25.1), archaeal
3 PAN-a Proteasome-activating AAA-ATPase (PAN), archaeal

and bacterial core:
alpha-b Proteasome subunit alpha (EC 3.4.25.1), bacterial
beta-b Proteasome subunit beta (EC 3.4.25.1), bacterial
PAN-b Bacterial proteasome-activating AAA-ATPase (PAN)

Bacterial proteasome component also includes recently discovered pupylation system (analog of ubiquitinylation in eukaryotes).
Pup Prokaryotic ubiquitin-like protein Pup
PafA Pup ligase PafA, possible component of postulated heterodimer PafA-PafA'
Pup ligase PafA' paralog, possible component of postulated heterodimer PafA-PafA'

Wollenberg, K., and Swaffield, J. C. 2001. Evolution of proteasomal ATPases. Mol. Biol. Evol. 18: 962-974. PMID: 11371584

Zwickl, P., Ng, D., Woo, K. M., Klenk, H.-P., and Goldberg, A. L. 1999. An archaebacterial ATPase, homologous to ATPases in the eukaryotic 26 S proteasome, activates protein breakdown by 20 S proteasomes. J. Biol. Chem. 274: 26008-260014. PMID: 10473546

VeronikaV has suggested that the bacterial proteins similar to proteasome-activating AAA-ATPase (PAN) play that role. This is also suggested by UniProt. I am concerned that these proteins are also found in Bacteria that lack the genes for the alpha and beta subunits, hence the role would be moot. The chromosomal clustering of these, and a few other proteins seems clear, but there is also limited phylogenetic distribution of these in the Bacteria.

This subsystem is built by gjo.
Comments by AndreiO (temporarily took over the subsystem to curate bacterial components)
Key insights to pupylation, teh role of PafA etc are coming from the following papers:
1: Iyer LM, Burroughs AM, Aravind L.
Unraveling the biochemistry and provenance of pupylation: a prokaryotic analog of
ubiquitination.
Biol Direct. 2008 Nov 3;3:45.
PMID: 18980670 [PubMed - in process]

2: Pearce MJ, Mintseris J, Ferreyra J, Gygi SP, Darwin KH.
Ubiquitin-like protein involved in the proteasome pathway of Mycobacterium
tuberculosis.
Science. 2008 Nov 14;322(5904):1104-7. Epub 2008 Oct 2.
PMID: 18832610 [PubMed - indexed for MEDLINE]

3: Festa RA, Pearce MJ, Darwin KH.
Characterization of the proteasome accessory factor (paf) operon in Mycobacterium
tuberculosis.
J Bacteriol. 2007 Apr;189(8):3044-50. Epub 2007 Feb 2.
PMID: 17277063 [PubMed - indexed for MEDLINE]

A number of issues remain:
- Is it true that PafA )Pup ligase) is a heterodimer? It was proposed in #1 based on persistence of two paralogs (in this susbystem they will be PafA and PafA'). Interestingly in M. tuberculosis these two paralogs are separated on the chromosome.
- Some Pup proteisn end with Q (others with E) and need to be deamidated. What is teh deamodase gene?
- Is the DeoR family regulator clustered consistetly with proteasome components involved in its regulation?
- what is the role of pupylation in Coryne and Bifido? (see more examples in #1)

Literature:
Ubiquitin-like protein involved in the proteasome pathway of Mycobacterium tuberculosis. Pearce MJ Science (New York, N.Y.) 2008 Nov 14, PMID 18832610
Evolution of proteasomal ATPases. Wollenberg K Molecular biology and evolution 2001 Jun, PMID 11371584
An archaebacterial ATPase, homologous to ATPases in the eukaryotic 26 S proteasome, activates protein breakdown by 20 S proteasomes. Zwickl P The Journal of biological chemistry 1999 Sep 10, PMID 10473546
Unraveling the biochemistry and provenance of pupylation: a prokaryotic analog of ubiquitination. Iyer LM Biology direct 2008 Nov 3, PMID 18980670
Characterization of the proteasome accessory factor (paf) operon in Mycobacterium tuberculosis. Festa RA Journal of bacteriology 2007 Apr, PMID 17277063